# Cholesterol-5alpha,6alpha-epoxide
KEGG compound C15992
Also called: 5,6alpha-Epoxy-5alpha-cholestan-3beta-ol

[Properties]
- Formula: C27H46O2
- Exact mass: 402.3498
- Mol weight: 402.65

[Reactions]
- Cholesterol + Oxygen + NADPH + H+ <=> Cholesterol-5alpha,6alpha-epoxide + NADP+ + H2O (R01452, EC 1.14.13.-)
- Cholesterol-5alpha,6alpha-epoxide + H2O <=> 3beta,5alpha,6beta-Cholestanetriol (R07597, EC 3.3.2.11)

[Classification]
- Lipids > ST  Sterol lipids > ST01 Sterols > ST0101 Cholesterol and derivatives

[Cross-references]
- CAS: 1250-95-9
- PubChem: 47205305
- ChEBI: 49305
- LIPIDMAPS: LMST01010011
- NIKKAJI: J869I
